# PFKFB2
Type: protein
Organism: Homo sapiens
Identifier: O60825
Protein name: 6-phosphofructo-2-kinase/fructose-2,6-bisphosphatase 2

Curated causal relations that act on it:
AKT (protein family: AKT1, AKT2, AKT3) up-regulates the activity of PFKFB2 by phosphorylation at Ser466 (PVRMRRNsFTPLSSS), Ser483 (IRRPRNYsVGSRPLK).
  Evidence (PMID 10521487; Homo sapiens, heart): Heart 6-phosphofructo-2-kinase activation by insulin results from ser-466 and ser-483 phosphorylation and requires 3-phosphoinositide-dependent kinase-1, but not protein kinase b.
  Evidence (PMID 12853467; Homo sapiens, HeLa cell, heart): These findings suggest that pkb-dependent binding of 14-3-3s to phospho-ser483 of cardiac pfk-2 mediates the stimulation of glycolysis by growth factor.
  Evidence (PMID 12853467; Homo sapiens, HeLa cell): These findings suggest that PKB-dependent binding of 14-3-3s to phospho-Ser483 of cardiac PFK-2 mediates the stimulation of glycolysis by growth factor.
  Evidence (PMID 23457334; Homo sapiens, heart): Akt-dependent activation of the heart 6-phosphofructo-2-kinase/fructose-2,6-bisphosphatase (pfkfb2) isoenzyme by amino acids.

AKT1 (RAC-alpha serine/threonine-protein kinase) up-regulates the activity of PFKFB2 by phosphorylation at Ser483 (IRRPRNYsVGSRPLK), Ser466 (PVRMRRNsFTPLSSS).
  Evidence (PMID 23457334; Homo sapiens, heart): Akt-dependent activation of the heart 6-phosphofructo-2-kinase/fructose-2,6-bisphosphatase (pfkfb2) isoenzyme by amino acids.
  Evidence (PMID 12853467; Homo sapiens, HeLa cell, heart): These findings suggest that pkb-dependent binding of 14-3-3s to phospho-ser483 of cardiac pfk-2 mediates the stimulation of glycolysis by growth factor.
  Evidence (PMID 12853467; Homo sapiens, HeLa cell): These findings suggest that PKB-dependent binding of 14-3-3s to phospho-Ser483 of cardiac PFK-2 mediates the stimulation of glycolysis by growth factor.
  Evidence (PMID 10521487; Homo sapiens, heart): Heart 6-phosphofructo-2-kinase activation by insulin results from ser-466 and ser-483 phosphorylation and requires 3-phosphoinositide-dependent kinase-1, but not protein kinase b.

AMPK (complex: PRKAB2, PRKAG1, PRKAA2, PRKAA1, PRKAG3, PRKAG2, PRKAB1) up-regulates the activity of PFKFB2 by phosphorylation at Ser466 (PVRMRRNsFTPLSSSN), Ser466 (PVRMRRNsFTPLSSS).
  Evidence (PMID 11069105; Rattus norvegicus): AMPK phosphorylates and activates heart PFK-2 in vitro and in intact cells. AMPK-mediated PFK-2 activation is likely to be involved in the stimulation of heart glycolysis during ischaemia.
  Evidence (PMID 11069105; Homo sapiens, heart): Heart 6-phosphofructo-2-kinase activation by insulin results from ser-466 and ser-483 phosphorylation and requires 3-phosphoinositide-dependent kinase-1, but not protein kinase b.
  Evidence (PMID 20640476; Homo sapiens): The decreased glycogen synthesis rates upon acute AMPK activation are generally coupled to an increase in the glycolytic flux, thanks to the activation of 6-phosphofructo-2-kinase (PFK-2) through direct phosphorylation on Ser466 [35]. PFK-2 catalyzes the synthesis of fructose 2,6-bisphosphate, a potent stimulator of glycolysis. Therefore, activation of AMPK rapidly mobilizes glucose into ATP-generating processes.

PRKAA1 (5'-AMP-activated protein kinase catalytic subunit alpha-1) up-regulates the activity of PFKFB2 by phosphorylation at Ser466 (PVRMRRNsFTPLSSSN), Ser466 (PVRMRRNsFTPLSSS); acting in AMPK.
  Evidence (PMID 11069105; Rattus norvegicus): AMPK phosphorylates and activates heart PFK-2 in vitro and in intact cells. AMPK-mediated PFK-2 activation is likely to be involved in the stimulation of heart glycolysis during ischaemia.
  Evidence (PMID 11069105; Homo sapiens, heart): Heart 6-phosphofructo-2-kinase activation by insulin results from ser-466 and ser-483 phosphorylation and requires 3-phosphoinositide-dependent kinase-1, but not protein kinase b.

PRKAA2 (5'-AMP-activated protein kinase catalytic subunit alpha-2) up-regulates the activity of PFKFB2 by phosphorylation at Ser466 (PVRMRRNsFTPLSSS).
  Evidence (PMID 11069105; Homo sapiens, HEK-293 cell): AMPK phosphorylates and activates heart PFK-2 in vitro and in intact cells. activation of PFK-2 was due to the phosphorylation of Ser466

PRKACA (cAMP-dependent protein kinase catalytic subunit alpha) up-regulates the activity of PFKFB2 by phosphorylation at Ser466 (PVRMRRNsFTPLSSS).
  Evidence (PMID 12853467; in vitro): PFK-2 that was phosphorylated on Ser466, but not Ser483, by PKA did not bind to 14-3-3s

PRKCA (Protein kinase C alpha type) up-regulates the activity of PFKFB2 by phosphorylation at Thr475 (TPLSSSNtIRRPRNY).
  Evidence (PMID 1322130; in vitro): The phosphorylation sites for both cAMP-dependent protein kinase and protein kinase C were located in a single peptide whose sequence was Arg-Arg-Asn-Ser-(P)-Phe-Thr-Pro-Leu-Ser-Ser-Ser-Asn-Thr(P)-Ile-Arg-Arg-Pro. The seryl residue nearest the N terminus was the residue specifically phosphorylated by cAMP-dependent protein kinase, whereas the threonine residue nearest the C terminus was phosphorylated by protein kinase C.   Phosphorylation of bovine heart Fru-6-P,B-kinase by either protein kinase C or CAMP-dependent protein kinase results in activation of the enzyme.

RPS6KA3 (Ribosomal protein S6 kinase alpha-3) up-regulates the activity of PFKFB2 by phosphorylation at Ser466 (PVRMRRNsFTPLSSS).
  Evidence (PMID 2846551; Homo sapiens): Heart 6-phosphofructo-2-kinase activation by insulin results from ser-466 and ser-483 phosphorylation and requires 3-phosphoinositide-dependent kinase-1, but not protein kinase b.
  Evidence (PMID 9211863; Homo sapiens, heart): Heart 6-phosphofructo-2-kinase activation by insulin results from ser-466 and ser-483 phosphorylation and requires 3-phosphoinositide-dependent kinase-1, but not protein kinase b.

RPS6KB1 (Ribosomal protein S6 kinase beta-1) up-regulates the activity of PFKFB2 by phosphorylation at Ser466 (PVRMRRNsFTPLSSS).
  Evidence (PMID 2846551; Homo sapiens): Heart 6-phosphofructo-2-kinase activation by insulin results from ser-466 and ser-483 phosphorylation and requires 3-phosphoinositide-dependent kinase-1, but not protein kinase b.
  Evidence (PMID 9211863; Homo sapiens, heart): Heart 6-phosphofructo-2-kinase activation by insulin results from ser-466 and ser-483 phosphorylation and requires 3-phosphoinositide-dependent kinase-1, but not protein kinase b.

AKT (protein family: AKT1, AKT2, AKT3) acts, with unknown effect, on PFKFB2 by phosphorylation at Ser466 (PVRMRRNsFTPLSSS), Ser483 (IRRPRNYsVGSRPLK).
  Evidence (PMID 12853467; Homo sapiens, HeLa cell): 14-3-3s bind directly to cardiac PFK-2 phosphorylated by PKB. PFK-2 was phosphorylated on both Ser466 and Ser483 by PKB. the precise mechanism of fru-2,6-P2 regulation by 14-3-3s is still puzzling.

AKT1 (RAC-alpha serine/threonine-protein kinase) acts, with unknown effect, on PFKFB2 by phosphorylation at Ser483 (IRRPRNYsVGSRPLK), Ser466 (PVRMRRNsFTPLSSS).
  Evidence (PMID 12853467; Homo sapiens, HeLa cell): 14-3-3s bind directly to cardiac PFK-2 phosphorylated by PKB. PFK-2 was phosphorylated on both Ser466 and Ser483 by PKB. the precise mechanism of fru-2,6-P2 regulation by 14-3-3s is still puzzling.